Pathway figure: Novel curcumin analog inhibits canonical and non-canonical functions of telomerase through STAT3 and NFKB inactivation in colorectal cancer cells
Paper: A novel curcumin analog inhibits canonical and non-canonical functions of telomerase through STAT3 and NF-κB inactivation in colorectal cancer cells. Seyung S. Chung, et al. Oncotarget. 2019 Jul 16;10(44):4516-4531. PMC6642039, Figure 10
Possible Homo sapiens genes, matched automatically to the figure's text: CASP14, CASP12, CASP2, CASP3, CASP1, CASP5, CASP6, CASP7, CASP4, CASP8, CASP10, STAT3, NFKB1, CASP9

Caption: Compound 19 concurrently inhibits STAT3 and NF-κB transcription factors in colorectal cancer. Both STAT3 and NF-κB transcriptionally activate self-renewal genes and telomerase that resulted in enhanced stemness. Compound 19 also arrested cell cycle and induced apoptosis in the caspase-3 activated pathway. Our model suggests that a novel curcumin analog efficiently inhibits cancer stemness by deactivating STAT3 and NF-κB, and consequently decreasing telomerase activity and downregulating self-renewal gene expressions.
